KMH2
Organism: Homo sapiens
Source: CSPA celltype, cell type

Members (262):
ABCC1, ACHE, ACP2, ADAM10, ADAM22, ADGRE5, ADGRF1, ALCAM, ANO6, APLP1, APLP2, ATP1A1, ATP1B1, ATP1B3, ATP6AP1, ATP6V0A2, BIRC6, BRI3BP, BSG, BST2, BTN2A1, C4A, CALR, CANX, CCR4, CCR7, CD109, CD151, CD200, CD200R1, CD226, CD274, CD38, CD40, CD44, CD46, CD47, CD55, CD58, CD59, CD63, CD70, CD74, CD80, CD82, CD83, CD86, CDH8, CEMIP2, CLDND1
CLEC2B, CLEC2D, CLU, CNNM4, CNTN1, CRLF2, CSF1, CTNS, CTSC, CTSD, DAG1, DCBLD1, DPP4, ECE1, EEF1A1, ELFN1, EMB, EMC1, EMILIN1, EMP3, ENO1, ENPP1, ENPP3, ENTPD1, ENTREP3, EPHB1, EPHB2, ERO1A, F2R, FAM171A1, FAM234A, FAS, FGA, FGFR1, FGFRL1, GAPDH, GGT1, GLG1, GOLM1, GOLM2, GPC1, GPI, GPR155, HLA-DPA1, HLA-DPB1, HLA-DQA1, HLA-DQB1, HLA-DRA, HLA-DRB1, HS2ST1
HSP90B1, HSPA8, HSPD1, HYOU1, ICAM1, ICAM2, ICAM3, ICAM5, IDH2, IFI30, IFNAR1, IGF2R, IGSF3, IGSF8, IL18R1, IL1R2, IL2RG, IL3RA, IL4I1, IL5RA, ITFG1, ITGA1, ITGA2, ITGA3, ITGA4, ITGAV, ITGB1, JAM2, JAM3, LAMP1, LAMP2, LIPA, LMAN2, LMBRD1, LRRC32, LUM, LY75, M6PR, MELTF, MERTK, MET, MICA, MME, MPZL1, MSLN, MST1R, NECTIN1, NEO1, NPTN, NRP2
NTRK1, NTRK2, NUP210, P2RX4, PACC1, PDCD1LG2, PDE4B, PKM, PLD3, PLXNA1, PLXNB2, PLXNC1, PON2, PRKCSH, PRNP, PTPRC, PTPRG, PTPRJ, PTPRS, RAB5C, RCN1, RPL19, RPL21, RPL27A, RPL28, RPL32, RPL35, RPL35A, RPS15A, RPS23, RTN4, RYK, S1PR1, S1PR2, S1PR4, SCARB1, SCARB2, SDK1, SEL1L, SELL, SEMA4C, SEMA4D, SEMA7A, SERPINF1, SGCE, SIGLEC6, SLAMF1, SLC12A2, SLC12A9, SLC15A4
SLC19A1, SLC19A2, SLC1A4, SLC1A5, SLC22A4, SLC22A5, SLC29A1, SLC29A2, SLC2A1, SLC2A4, SLC38A1, SLC39A10, SLC39A14, SLC39A6, SLC3A2, SLC44A2, SLC45A4, SLC4A7, SLC7A1, SLC7A5, SLC9A1, SLC9A7, SLCO3A1, SLIT3, SNRPD2, SORT1, SPANXB1, SQOR, SSR2, ST3GAL1, STT3A, STT3B, SUN1, SYPL1, TENM2, TENM3, TFRC, TGFB1, THBS1, TIMP1, TM9SF3, TMED4, TMED9, TMEM245, TMEM30A, TMEM87A, TNFRSF8, TNFRSF9, TPI1, TRAP1
TSPAN13, TSPAN3, TSPAN33, TSPAN8, TTYH3, ULBP2, ULBP3, VDAC2, VTN, YBX1, YBX3, ZNF844